Pathway figure: The gene clusters of amexanthomycins A–J
Paper: Secondary Metabolites of the Genus Amycolatopsis: Structures, Bioactivities and Biosynthesis. Zhiqiang Song, et al. Molecules. 2021 Apr;26(7):1884. PMC8037709, F8

Caption: (A) The gene clusters of amexanthomycins A–J. (B) The biosynthetic pathway of amexanthomycins A–J [].
